PPT2, palmitoyl-protein thioesterase 2 (Homo sapiens)
=====================================================

Lipid-related gene in the LIPID MAPS Proteome Database (LMP012349). Gene ID 9374. UniProt Q9UMR5.

Synonyms: G14; PPT-2; C6orf8;
Map Location: 6p21.3
EC Number: 3.1.2.-
Summary: This gene encodes a member of the palmitoyl-protein thioesterase family. The encoded glycosylated lysosomal protein has palmitoyl-CoA hydrolase activity in vitro, but does not hydrolyze palmitate from cysteine residues in proteins. Alternative splicing results in multiple transcript variants. Read-through transcription also exists between this gene and the downstream EGFL8 (EGF-like-domain, multiple 8) gene. [provided by RefSeq, Feb 2011]
Biophysicochemical Properties: Kinetic parameters: KM=67 uM for S-palmitoyl-CoA ; KM=37 uM for S-palmitoyl-N-acetylcysteamine ; KM=117 uM for 4-methylumbelliferyl-6-S-palmitoyl-beta-D- glucopyranoside ; Vmax=1.7 umol/min/mg enzyme toward S-palmitoyl-CoA ; Vmax=3.3 umol/min/mg enzyme toward S-palmitoyl-N- acetylcysteamine ; Vmax=0.43 umol/min/mg enzyme toward 4-methylumbelliferyl-6-S- palmitoyl-beta-D-glucopyranoside ; pH dependence: Optimum pH is 7.0. ;
Function: Removes thioester-linked fatty acyl groups from various substrates including S-palmitoyl-CoA. Has the highest S- thioesterase activity for the acyl groups palmitic and myristic acid followed by other short- and long-chain acyl substrates. However, because of structural constraints, is unable to remove palmitate from peptides or proteins. {ECO:0000269 PubMed:10417332, ECO:0000269 PubMed:12855696, ECO:0000269 PubMed:9341199}.
Similarity: Belongs to the palmitoyl-protein thioesterase family
Subcellular Location: Lysosome
Tissue Specificity: Broadly expressed, with highest levels in skeletal muscle
KEGG pathways: Fatty acid elongation; Fatty acid metabolism; Lysosome; Metabolic pathways
GO function: palmitoyl hydrolase activity (IDA); palmitoyl-(protein) hydrolase activity (IEA); thiolester hydrolase activity (NAS)
GO process: cellular protein modification process (IEA); macromolecule depalmitoylation (IDA)
GO component: extracellular vesicular exosome (IDA); lysosome (NAS)
Domains: Alpha/Beta hydrolase fold; Palmitoyl protein thioesterase